Curated model of A. baumannii ATCC 19606 (BioModels MODEL2406250008): Oxidative phosphorylation
Organism: Acinetobacter baumannii ATCC 19606 = CIP 70.34 = JCM 6841
8 reactions and 39 genes.

1. NADH:ubiquinone oxidoreductase, EC 1.6.5.3, 1.6.5.8, 1.6.5.9
   NADH [cytoplasm] + Ubiquinone [cytoplasm] + 4 H+ [cytoplasm] → NAD+ [cytoplasm] + Ubiquinol [cytoplasm] + 4 External H+ [extracellular]
   Genes: PROKKA_00444 and PROKKA_00442 and PROKKA_00440 and PROKKA_00438 and PROKKA_00436 and PROKKA_00434 and PROKKA_00432 and PROKKA_00433 and PROKKA_00435 and PROKKA_00437 and PROKKA_00439 and PROKKA_00441 and PROKKA_00443 and (PROKKA_02088 or PROKKA_02802)

2. H+-transporting two-sector ATPase, EC 3.6.3.14
   ADP [cytoplasm] + Orthophosphate [cytoplasm] + 4 External H+ [extracellular] ⇌ ATP [cytoplasm] + 3 H+ [cytoplasm]
   Genes: PROKKA_00956 and PROKKA_00954 and PROKKA_00952 and PROKKA_00950 and PROKKA_00949 and PROKKA_00951 and PROKKA_00953 and PROKKA_00955 and PROKKA_00957

3. Inorganic diphosphatase, EC 3.6.1.1
   Diphosphate + H2O → 2 Orthophosphate  (cytoplasm)
   Genes: PROKKA_00911

4. NADH dehydrogenase, EC 1.6.5.3, 1.6.99.3
   NADH + 2-Demethylmenaquinone → NAD+ + Demethylmenaquinol  (cytoplasm)
   Genes: PROKKA_00444 and PROKKA_00442 and PROKKA_00440 and PROKKA_00438 and PROKKA_00436 and PROKKA_00434 and PROKKA_00432 and PROKKA_00433 and PROKKA_00435 and PROKKA_00437 and PROKKA_00439 and PROKKA_00441 and PROKKA_00443 and (PROKKA_02088 or PROKKA_02802)

5. succinate dehydrogenase, EC 1.3.99.1
   FADH2 + Ubiquinone → FAD + Ubiquinol  (cytoplasm)
   Genes: PROKKA_01883 and PROKKA_01881 and PROKKA_01882 and PROKKA_01884

6. Cytochrome complexes 1.10.3.10
   Ubiquinol [cytoplasm] + 0.5 Oxygen [cytoplasm] + 4 H+ [cytoplasm] → Ubiquinone [cytoplasm] + H2O [cytoplasm] + 4 External H+ [extracellular]
   Genes: PROKKA_02475 and PROKKA_02473 and PROKKA_02471 and PROKKA_02472 and PROKKA_02474 and PROKKA_03242 and PROKKA_03241

7. Cytochrome complexes 1.10.3.-
   Ubiquinol [cytoplasm] + 0.5 Oxygen [cytoplasm] + 2 H+ [cytoplasm] → Ubiquinone [cytoplasm] + H2O [cytoplasm] + 2 External H+ [extracellular]
   Genes: PROKKA_02475 and PROKKA_02473 and PROKKA_02471 and PROKKA_02472 and PROKKA_02474 and PROKKA_03242 and ((PROKKA_02704 and PROKKA_02705) or PROKKA_03241)

8. polyphosphate kinase, EC 2.7.4.1
   ATP + Diphosphate ⇌ ADP + Triphosphate  (cytoplasm)
   Genes: PROKKA_00252